Organism: Beutenbergia cavernae (strain ATCC BAA-8 / DSM 12333 / CCUG 43141 / JCM 11478 / NBRC 16432 / NCIMB 13614 / HKI 0122)

Sub-pathway: 5-aminolevulinate from L-glutamyl-tRNA(Glu)
Step 1 of 2: Glutamyl-tRNA reductase, gene hemA (Bcav_4009), UniProt C5C5B0, EC 1.2.1.70
  (S)-4-amino-5-oxopentanoate + tRNA(Glu) + NADP(+) = L-glutamyl-tRNA(Glu) + NADPH + H(+) [RHEA:12344]
  Function: Catalyzes the NADPH-dependent reduction of glutamyl-tRNA(Glu) to glutamate 1-semialdehyde (GSA).
  Evidence for the pathway: by sequence model

Pathway: protoporphyrin-IX biosynthesis (porphyrin-containing compound metabolism) in Beutenbergia cavernae (strain ATCC BAA-8 / DSM 12333 / CCUG 43141 / JCM 11478 / NBRC 16432 / NCIMB 13614 / HKI 0122).
